TCF19: innate immunity interactions
Curated in InnateDB. Organism: Homo sapiens.

APP physically associates with TCF19 (physical association). protein array, PMID 21832049